Reaction: NADP+ + D-Glucose <-> H+ + NADPH + D-Glucono-1,4-lactone (SABIO-RK)
KEGG Reaction: R00301
MetaNetX Reaction: MNXR173086

Trichoderma reesei: D-xylose 1-dehydrogenase (NADP+) (EC 1.1.1.179).
  - D-Glucose + NADP+ => H+ + NADPH + D-Glucono-1,4-lactone; rate law Michaelis-Menten; recombinant; pH 8.1, 30 °C; Vmax 0.00013 katal g^-1, Km(D-Glucose) 0.024 M, Vmax/Km(D-Glucose) 240 M^-1 s^-1, concentration(NADP+) 0.0008 M, kcat 5.7 s^-1